Text mining of the figure suggests these Homo sapiens genes: PNMT, TH, DBH, COMT
Text mining of the figure suggests these Mus musculus genes: Pnmt, Th, Dbh, Comt

Caption: Dopamine Synthesis Pathway: Dopamine’s synthesis pathway begins with the amino acid tyrosine and is regulated by the activity of tyrosine hydroyxylase. As indicated in the figure, dopamine in neural synapses is regulated by monoamine oxydase (MAO) and catechol-O-methyltransferase (COMT) activity.
Paper: Developmental Changes in Dopamine Neurotransmission in Adolescence: Behavioral Implications and Issues in Assessment. Dustin Wahlstrom, et al. Brain Cogn. ;72(1):146. PMC2815132, F1
Pathway figure: Dopamine Synthesis Pathway: Dopamine’s synthesis pathway begins with the amino acid tyrosine and is regulated by the activity of tyrosine hydroyxylase
